# Cul3p-RING ubiquitin ligase complex
Organism: Saccharomyces cerevisiae S288C
Source: CYC2008 curated catalogue

Subunits:
1. CUL3
2. ELA1
3. ELC1
4. RAD16
5. RAD7

Method: Affinity Capture-Western,Co-purification
References: PMID 16675952